Left side:
- a cytidine in 26S rRNA: GENERIC:17065; reactive part CMP residue (CHEBI:82748)
- S-adenosyl-L-methionine [S-adenosyl-L-methionine zwitterion]: CHEBI:59789; formula C15H23N6O5S, charge 1; SMILES C[S+](CC[C@H]([NH3+])C(=O)[O-])C[C@H]1O[C@@H](n2cnc3c(N)ncnc32)[C@H](O)[C@@H]1O
Right side:
- a 5-methylcytidine in 26S rRNA: GENERIC:17066; reactive part 5-methylcytidine 5'-phosphate residue (CHEBI:74483)
- S-adenosyl-L-homocysteine [S-adenosyl-L-homocysteine zwitterion]: CHEBI:57856; formula C14H20N6O5S, charge 0; SMILES Nc1ncnc2c1ncn2[C@@H]1O[C@H](CSCC[C@H]([NH3+])C(=O)[O-])[C@@H](O)[C@H]1O
- H(+) [hydron]: CHEBI:15378; formula H, charge 1; SMILES [H+]
Reaction SMILES (left to right): *O[C@H]1[C@@H](O)[C@H](N2C=CC(N)=NC2=O)O[C@@H]1COP(*)(=O)[O-].C[S+](CC[C@H]([NH3+])C(=O)[O-])C[C@H]1O[C@@H](N2C=NC3=C2N=CN=C3N)[C@H](O)[C@@H]1O>>*O[C@H]1[C@@H](O)[C@H](N2C=C(C)C(N)=NC2=O)O[C@@H]1COP(*)(=O)[O-].NC1=NC=NC2=C1N=CN2[C@@H]1O[C@H](CSCC[C@H]([NH3+])C(=O)[O-])[C@@H](O)[C@H]1O.[H+]
Status: approved, chemically balanced.

Enzymes curated in Swiss-Prot (2 proteins, 1 organisms):
- Caenorhabditis elegans: nsun-5, 26S rRNA (cytosine-C(5))-methyltransferase nsun-5 (Q9NAA7; experimental; PMID:33283887, PMID:33289480, PMID:25635753); nsun-1, 26S rRNA (cytosine-C(5))-methyltransferase nsun-1 (Q9TYV5; experimental; PMID:33283887, PMID:33289480)

Literature: PMID:25635753, PMID:33289480

These participants make up RHEA:66588: a cytidine in 26S rRNA + S-adenosyl-L-methionine = a 5-methylcytidine in 26S rRNA + S-adenosyl-L-homocysteine + H(+)
Specific form of: a cytidine in rRNA + S-adenosyl-L-methionine = a 5-methylcytidine in rRNA + S-adenosyl-L-homocysteine + H(+) (RHEA:61484)
